HutC - Burkholderia
Burkholderia, RegPrecise 3

Biological process: Histidine utilization
Effector: cis-Urocanic acid
Regulator family: GntR/Others
Regulator type: Transcription factor
Regulation mode: repressor
Genomes: Burkholderia mallei ATCC 23344 (13 genes); Burkholderia xenovorans LB400 (13 genes); Burkholderia vietnamiensis G4 (14 genes); Burkholderia pseudomallei K96243 (11 genes); Burkholderia cepacia AMMD (17 genes); Burkholderia phymatum STM815 (13 genes); Burkholderia sp. 383 (16 genes); Burkholderia glumae BGR1 (14 genes)
Most common sites: GAACTTGTCTAGACAGGATT, ACAGTTGTCTATACAATTTT, CAAGTTGTCTATACAACATC, AAAGTTGTACATACAACTTC, CAAGTTGTCTATACAACTTC, AAAGTTGTATGTACAACTTG

Regulated gene orthologs, most conserved first:
- hutH (Histidine ammonia-lyase (EC 4.3.1.3)): 8 of 8 genomes (BMA0645, Bxe_A2947, Bcep1808_2247, BPSL2344, Bamb_2211, Bphy_1814, Bcep18194_A5482, bglu_1g25210)
- hutC (Histidine utilization repressor, GntR family): 8 of 8 genomes (BMA0646, Bxe_B1824, Bcep1808_5574, BPSL2343, Bamb_5462, Bphy_1813, Bcep18194_A5481, bglu_1g18010)
- hutU (Urocanate hydratase (EC 4.2.1.49)): 8 of 8 genomes (BMA0647, Bxe_A2945, Bcep1808_2245, BPSL2342, Bamb_2209, Bphy_1812, Bcep18194_A5480, bglu_1g25190)
- hutD (Conserved hypothetical protein related to histidine degradation): 8 of 8 genomes (BMA0648, Bxe_A2944, Bcep1808_2244, BPSL2341, Bamb_2208, Bphy_1811, Bcep18194_A5479, bglu_1g25180)
- hutI (Imidazolonepropionase (EC 3.5.2.7)): 8 of 8 genomes (BMA0649, Bxe_A2943, Bcep1808_2243, BPSL2340, Bamb_2207, Bphy_1810, Bcep18194_A5478, bglu_1g25170)
- hutF (Formiminoglutamic iminohydrolase (EC 3.5.3.13)): 8 of 8 genomes (BMA0650, Bxe_A2942, Bcep1808_2242, BPSL2339, Bamb_2206, Bphy_1809, Bcep18194_A5477, bglu_1g25160)
- hutG (N-formylglutamate deformylase (EC 3.5.1.68)): 7 of 8 genomes (BMA0652, Bxe_A2941, Bcep1808_2241, Bamb_2205, Bphy_1808, Bcep18194_A5476, bglu_1g25150)
- COG1457 (CodB) (Permease, cytosine/purines, uracil, thiamine, allantoin family protein): 5 of 8 genomes (BMAA0417, Bcep1808_1206, BPSS1752, Bamb_1129, Bcep18194_A4383)
- hisT (Histidine transport protein (permease)): 5 of 8 genomes (BMA1774, BPSL1280, Bamb_1095, Bcep18194_A4320, bglu_2g11350)
- hisQ (Histidine ABC transporter, permease protein HisQ (TC 3.A.1.3.1)): 4 of 8 genomes (BMAA1240, BPSS0981, Bamb_5464, Bcep18194_B2377)
- hisM (Histidine ABC transporter, permease protein HisM (TC 3.A.1.3.1)): 4 of 8 genomes (BMAA1239, BPSS0982, Bamb_5465, Bcep18194_B2376)
- hisP (Histidine ABC transporter, ATP-binding protein HisP (TC 3.A.1.3.1)): 4 of 8 genomes (BMAA1238, BPSS0983, Bamb_5466, Bcep18194_B2375)
- hisJ2 (Histidine ABC transporter, histidine-binding periplasmic protein precursor HisJ (TC 3.A.1.3.1)): 4 of 8 genomes (Bxe_B1829, Bcep1808_5569, Bphy_5100, bglu_1g18060)
- hisQ2 (Histidine ABC transporter, permease protein HisQ (TC 3.A.1.3.1)): 4 of 8 genomes (Bxe_B1828, Bcep1808_5570, Bphy_5101, bglu_1g18050)
- hisM2 (Histidine ABC transporter, permease protein HisM (TC 3.A.1.3.1)): 4 of 8 genomes (Bxe_B1827, Bcep1808_5571, Bphy_5102, bglu_1g18040)
- hisP2 (Histidine ABC transporter, ATP-binding protein HisP (TC 3.A.1.3.1)): 4 of 8 genomes (Bxe_B1826, Bcep1808_5572, Bphy_5103, bglu_1g18030)
- hutH2 (Histidine ammonia-lyase (EC 4.3.1.3)): 4 of 8 genomes (Bxe_B1825, Bcep1808_5573, Bphy_5104, bglu_1g18020)
- COG834 (HisJ) (ABC amino acid transporter, periplasmic ligand binding protein): 2 of 8 genomes (Bamb_4897, Bcep18194_B0073)
- COG5285 (Phytanoyl-CoA dioxygenase): 2 of 8 genomes (Bamb_4896, Bcep18194_B0074)
- hisJ (Histidine ABC transporter, histidine-binding periplasmic protein precursor HisJ (TC 3.A.1.3.1)): 2 of 8 genomes (Bamb_5463, Bcep18194_B2378)
